Carbimazole
Homo sapiens, Comparative Toxicogenomics Database, MeSH D002231

Carbimazole results in increased expression of protein:
- CKM (PMID 2565460)
